EC 2.1.1.77: protein-L-isoaspartate(D-aspartate) O-methyltransferase (BRENDA) (part 4 of 5)
Reaction: S-adenosyl-L-methionine + protein L-isoaspartate = S-adenosyl-L-homocysteine + protein L-isoaspartate alpha-methyl ester

Protein in Thermotoga maritima: studied in [Ichikawa 1998, Thapar 2000, Smith 2002, Thapar 2002]
Natural substrates and products in Thermotoga maritima: S-adenosyl-L-methionine + protein L-isoaspartate -> S-adenosyl-L-homocysteine + protein L-isoaspartate alpha-methyl ester (highly active protein repair enzyme) [Ichikawa 1998]; S-adenosyl-L-methionine + protein L-isoaspartate -> S-adenosyl-L-homocysteine + protein L-isoaspartate alpha-methyl ester [Thapar 2000, Smith 2002, Thapar 2002]
Substrates and products in Thermotoga maritima: S-adenosyl-L-methionine + KASA (isoD) LAKY -> S-adenosyl-L-homocysteine + ? (synthetic methyl acceptor) [Ichikawa 1998]; S-adenosyl-L-methionine + ovalbumin -> S-adenosyl-L-homocysteine + ? [Ichikawa 1998, Thapar 2000, Thapar 2002]; S-adenosyl-L-methionine + protein L-isoaspartate -> S-adenosyl-L-homocysteine + protein L-isoaspartate alpha-methyl ester [Ichikawa 1998]; S-adenosyl-L-methionine + VYP (isoD) HA -> S-adenosyl-L-homocysteine + ? [Ichikawa 1998]; S-adenosyl-L-methionine + KASA (isoD) LAKY -> S-adenosyl-L-homocysteine + ? [Thapar 2000]
KM in Thermotoga maritima: 0.0019 mM for S-adenosyl-L-methionine (37°C) [Ichikawa 1998]; 0.0028 mM for KASA (isoD) LAKY (37°C) [Ichikawa 1998]; 0.0041 mM for VYP (isoD) HA (37°C) [Ichikawa 1998]; 0.0056 mM for S-adenosyl-L-methionine (85°C) [Ichikawa 1998]; 0.025 mM for KASA (isoD) LAKY (85°C) [Ichikawa 1998]; 0.0336 mM for VYP (isoD) HA (85°C) [Ichikawa 1998]; 0.326 mM for ovalbumin (37°C) [Ichikawa 1998]; 0.0019 mM for S-adenosyl-L-methionine [Thapar 2000]; 0.0028 mM for KASA (isoAsp) LAKY [Thapar 2000]; 0.0041 mM for VYP (isoAsp) HA [Thapar 2000]; 0.326 mM for ovalbumin [Thapar 2000]
Specific activity in Thermotoga maritima: 0.0022 µmol/min/mg (37°C) [Ichikawa 1998]; 0.156 µmol/min/mg [Ichikawa 1998]
Localisation in Thermotoga maritima: cytosol [Ichikawa 1998, Thapar 2000]
Subunits in Thermotoga maritima: monomer (1 * 34000, equilibrium centrifugation) [Ichikawa 1998]; monomer [Thapar 2000]
Molecular weight in Thermotoga maritima: 34000 Da (1 * 34000, equilibrium centrifugation) [Ichikawa 1998]; 36400 Da (calculated from translated amino acid sequence) [Ichikawa 1998]
pH optimum in Thermotoga maritima: 5.6 [Ichikawa 1998]
pH range in Thermotoga maritima: 5-8.5 [Ichikawa 1998]
Temperature optimum in Thermotoga maritima: 85 °C [Ichikawa 1998, Thapar 2002]
Temperature range in Thermotoga maritima: 37-93 °C [Ichikawa 1998]
Thermal stability in Thermotoga maritima: 100 °C (extremely heat stable, no loss of activity after 60 min) [Ichikawa 1998]
Storage in Thermotoga maritima: -80°C, stored in liquid nitrogen, no apparent loss of activity [Ichikawa 1998]
Cloning in Thermotoga maritima: pcm gene PCR amplified, overexpressed in Escherichia coli as a fusion protein [Ichikawa 1998]
Purification in Thermotoga maritima: recombinant protein [Thapar 2000]
Application in Thermotoga maritima: biotechnology (useful in biotechnical applications) [Ichikawa 1998]
Names used in Thermotoga maritima: PIMT [Smith 2002]

Protein in Drosophila melanogaster: studied in [Ingrosso 1991, Thapar 2000]; fruit fly [David 1999]; Pcmt (Q27869) [Bennett 2003]
Natural substrates and products in Drosophila melanogaster: S-adenosyl-L-methionine + protein L-isoaspartate -> S-adenosyl-L-homocysteine + protein L-isoaspartate alpha-methyl ester [Ingrosso 1991, Thapar 2000]; S-adenosyl-L-methionine + protein L-isoaspartate -> S-adenosyl-L-homocysteine + protein L-isoaspartate alpha-methyl ester (function in protein repair) [David 1999]; S-adenosyl-L-methionine + protein L-isoaspartate -> S-adenosyl-L-homocysteine + protein L-isoaspartate alpha-methyl ester (the enzyme catalyzes the methylation of L-isoaspartyl residues that arise spontaneously in proteins with age, thereby initiating a repair process that restores the normal backbone configuration to the damaged polypeptide) [Bennett 2003]
Substrates and products in Drosophila melanogaster: S-adenosyl-L-methionine + protein L-isoaspartate -> S-adenosyl-L-homocysteine + protein L-isoaspartate alpha-methyl ester [David 1999]; S-adenosyl-L-methionine + KASA(iso-D)LAKY -> S-adenosyl-L-homocysteine + KASA(isoaspartate alpha-methyl ester)LAKY [Bennett 2003]; S-adenosyl-L-methionine + KASA(iso-D)LAKY -> S-adenosyl-L-homocysteine + KASA(L-isoaspartate alpha-methyl ester)LAKY [Bennett 2003]; S-adenosyl-L-methionine + ovalbumin L-isoaspartate -> S-adenosyl-L-homocysteine + ovalbumin L-isoaspartate alpha-methyl ester [Bennett 2003]; S-adenosyl-L-methionine + VYP(iso-D)HA -> S-adenosyl-L-homocysteine + VYP(isoaspartate alpha-methyl ester)HA [Bennett 2003]; S-adenosyl-L-methionine + VYP(iso-D)HA -> S-adenosyl-L-homocysteine + VYP(L-isoaspartate alpha-methyl ester)HA [Bennett 2003]
KM in Drosophila melanogaster: 0.0145 mM for KASA(iso-D)LAKY (wild-type enzyme) [Bennett 2003]; 0.023 mM for KASA(iso-D)LAKY (mutant enzyme S60Q) [Bennett 2003]; 0.0286 mM for KASA(iso-D)LAKY (mutant enzyme S60T) [Bennett 2003]; 0.0423 mM for ovalbumin L-isoaspartate (mutant enzyme S60Q) [Bennett 2003]; 0.121 mM for ovalbumin L-isoaspartate (wild-type enzyme) [Bennett 2003]; 0.159 mM for ovalbumin L-isoaspartate (mutant enzyme S60T) [Bennett 2003]
Source tissue in Drosophila melanogaster: larva [David 1999]
Variants in Drosophila melanogaster: S60A (inactive mutant protein) [Bennett 2003]; S60Q (the ratio of turnover number to KM-value for ovalbumin L-isoaspartate is 24.3fold lower than the wild-type value, the ratio of turnover-number to KM-value for KASA(iso-D)LAKY is 21fold lower than wild-type value) [Bennett 2003]; S60T (the ratio of turnover number to KM-value for ovalbumin L-isoaspartate is 6.2fold lower than the wild-type value, the ratio of turnover-number to KM-value for KASA(iso-D)LAKY is 2fold lower than the wild-type value) [Bennett 2003]
Crystal structure in Drosophila melanogaster: sitting drop vapour diffusion method, resolution of 2.2 A [Bennett 2003]
Cloning in Drosophila melanogaster: overexpression in transgenic flies extends the normal life span, suggesting that protein damage can be a limiting factor in longevity [Bennett 2003]
Names used in Drosophila melanogaster: PIMT [David 1999, Bennett 2003]; protein L-isoaspartyl methyltransferase [Bennett 2003]

Protein in Rhodopseudomonas palustris: studied in [Yin 2019]
Natural substrates and products in Rhodopseudomonas palustris: S-adenosyl-L-methionine + protein L-isoaspartate => S-adenosyl-L-homocysteine + protein L-isoaspartate alpha-methyl ester [Yin 2019]
Substrates and products in Rhodopseudomonas palustris: S-adenosyl-L-methionine + KASA-isoD-LAKY -> S-adenosyl-L-homocysteine + KASA-isoD alpha methyl ester-LAKY [Yin 2019]; S-adenosyl-L-methionine + VYP-isoD-HA -> S-adenosyl-L-homocysteine + VYP-isoD alpha methyl ester-HA [Yin 2019]; S-adenosyl-L-methionine + VYR-isoD-RR -> S-adenosyl-L-homocysteine + VYR-isoD alpha methyl ester-RR [Yin 2019]; S-adenosyl-L-methionine + YVS-isoD-GHG -> S-adenosyl-L-homocysteine + YVS-isoD alpha methyl ester-GHG [Yin 2019]
KM in Rhodopseudomonas palustris: 0.008 mM for KASA-isoD-LAKY (isoform RPA0376, at pH 6.4 and 30°C) [Yin 2019]; 0.03 mM for VYR-isoD-RR (isoform RPA0376, at pH 6.4 and 30°C) [Yin 2019]; 0.034 mM for VYP-isoD-HA (isoform RPA2838, at pH 6.4 and 30°C) [Yin 2019]; 0.045 mM for VYP-isoD-HA (isoform RPA0376, at pH 6.4 and 30°C) [Yin 2019]; 0.12 mM for KASA-isoD-LAKY (isoform RPA2838, at pH 6.4 and 30°C) [Yin 2019]; 0.4 mM for VYR-isoD-RR (isoform RPA2838, at pH 6.4 and 30°C) [Yin 2019]; 2.6 mM for YVS-isoD-GHG (isoform RPA0376, at pH 6.4 and 30°C) [Yin 2019]; 3.1 mM for YVS-isoD-GHG (isoform RPA2838, at pH 6.4 and 30°C) [Yin 2019]
pH optimum in Rhodopseudomonas palustris: 5.4-9.4 (isoform RPA2838 shows similar activities over a pH range from pH 5.4 to 9.4) [Yin 2019]; 6.4-7.5 (isoform RPA0376 shows similar activities over a pH range from pH 6.4 to 7.5) [Yin 2019]
Temperature optimum in Rhodopseudomonas palustris: 40 °C (isoform RPA0376) [Yin 2019]; 50 °C (isoform RPA2838, the enzyme activity increases sharply when the temperature is increased from 30 to 50°C. A further increase to 60 °C results in a loss of activity) [Yin 2019]
Temperature range in Rhodopseudomonas palustris: 30-50 °C (isoform RPA0376, the enzyme has optimal activity over a wide temperature range from 30 to 50°C. Enzyme activity is about 50% lower at 20°C and 90% lower at 60°C) [Yin 2019]
Cloning in Rhodopseudomonas palustris: expressed in Escherichia coli Tuner cells [Yin 2019]
Purification in Rhodopseudomonas palustris: His-Pur resin column chromatography [Yin 2019]
Names used in Rhodopseudomonas palustris: L-isoaspartate O-methyltransferase [Yin 2019]; PIMT [Yin 2019]; protein L-isoaspartate O-methyltransferase [Yin 2019]; RPA0376 (isoform) [Yin 2019]; RPA2838 (isoform) [Yin 2019]

Protein in Cyberlindnera jadinii: studied in [Banerjee 2015]
Natural substrates and products in Cyberlindnera jadinii: S-adenosyl-L-methionine + protein D-aspartate -> S-adenosyl-L-homocysteine + protein D-aspartate methyl ester [Banerjee 2015]; S-adenosyl-L-methionine + protein L-isoaspartate -> S-adenosyl-L-homocysteine + protein L-isoaspartate alpha-methyl ester [Banerjee 2015]
Substrates and products in Cyberlindnera jadinii: S-adenosyl-L-methionine + bovine serum albumin L-isoaspartate -> S-adenosyl-L-homocysteine + bovine serum albumin L-isoaspartate alpha-methyl ester (enzyme activity is lowest against bovine serum albumin but it doubles when the bovine serum albumin is aged upon incubation in in vitro aging buffer) [Banerjee 2015]; S-adenosyl-L-methionine + delta sleep inducing peptide L-isoaspartate -> S-adenosyl-L-homocysteine + delta sleep inducing peptide L-isoaspartate alpha-methyl ester (highest activity) [Banerjee 2015]; S-adenosyl-L-methionine + gamma-globulin L-isoaspartate -> S-adenosyl-L-homocysteine + gamma-globulin L-isoaspartate alpha-methyl ester [Banerjee 2015]; S-adenosyl-L-methionine + ovalbumin L-isoaspartate -> S-adenosyl-L-homocysteine + ovalbumin L-isoaspartate alpha-methyl ester [Banerjee 2015]
Inhibitors (-) in Cyberlindnera jadinii: S-adenosyl-L-homocysteine [Banerjee 2015]
Ki in Cyberlindnera jadinii: 0.5 mM for S-adenosyl-L-homocysteine (at pH 7.0 and 30°C) [Banerjee 2015]
KM in Cyberlindnera jadinii: 0.0035 mM for S-adenosyl-L-methionine (at pH 7.0 and 30°C) [Banerjee 2015]; 0.03336 mM for delta sleep inducing peptide L-isoaspartate (at pH 7.0 and 30°C) [Banerjee 2015]
kcat in Cyberlindnera jadinii: 203.9 s-1 for S-adenosyl-L-methionine (at pH 7.0 and 30°C) [Banerjee 2015]; 233.3 s-1 for delta sleep inducing peptide L-isoaspartate (at pH 7.0 and 30°C) [Banerjee 2015]
Specific activity in Cyberlindnera jadinii: 0.4014 µmol/min/mg (crude enzyme, at pH 7.0 and 30°C) [Banerjee 2015]; 17.01 µmol/min/mg (after 43.41fold purification, at pH 7.0 and 30°C) [Banerjee 2015]
Subunits in Cyberlindnera jadinii: x * 25000, SDS-PAGE [Banerjee 2015]
Molecular weight in Cyberlindnera jadinii: 25000 Da (x * 25000, SDS-PAGE) [Banerjee 2015]
pH optimum in Cyberlindnera jadinii: 7 [Banerjee 2015]
Temperature optimum in Cyberlindnera jadinii: 30 °C [Banerjee 2015]
pH stability in Cyberlindnera jadinii: 6.5-7.5 (the enzyme is most stable between pH 6.5 and 7.5) [Banerjee 2015]
Thermal stability in Cyberlindnera jadinii: 30-40 °C (the enzyme is most stable between 30 and 40°C) [Banerjee 2015]
Purification in Cyberlindnera jadinii: ammonium sulfate precipitation, BioSuite SEC gel filtration, and ProteinPak 125 gel filtration [Banerjee 2015]
Names used in Cyberlindnera jadinii: L-isoaspartyl methyltransferase [Banerjee 2015]; PCMT [Banerjee 2015]; protein-L-isoaspartate (D-aspartate) O-methyltransferase [Banerjee 2015]

Protein in Triticum aestivum: wheat [Johnson 1991, Boivin 1995, Mudgett 1996, Ichikawa 1998, Thapar 2000]; wheat; winter wheat, cv Augusta [Thapar 2001]
Natural substrates and products in Triticum aestivum: S-adenosyl-L-methionine + protein L-isoaspartate -> S-adenosyl-L-homocysteine + protein L-isoaspartate alpha-methyl ester (implicated in the repair or degradation of age-damaged proteins that contain atypical L-isoaspartyl residues) [Johnson 1991]; S-adenosyl-L-methionine + protein L-isoaspartate -> S-adenosyl-L-homocysteine + protein L-isoaspartate alpha-methyl ester [Boivin 1995, Mudgett 1996, Ichikawa 1998, Thapar 2000, Thapar 2001]
Substrates and products in Triticum aestivum: S-adenosyl-L-methionine + protein L-isoaspartate -> S-adenosyl-L-homocysteine + protein L-isoaspartate alpha-methyl ester [Johnson 1991]; S-adenosyl-L-methionine + KASA (isoD) LAKY -> S-adenosyl-L-homocysteine + ? (synthetic methyl acceptor) [Ichikawa 1998]; S-adenosyl-L-methionine + ovalbumin -> S-adenosyl-L-homocysteine + ? [Ichikawa 1998, Thapar 2000, Thapar 2001]; S-adenosyl-L-methionine + VYP (isoD) HA -> S-adenosyl-L-homocysteine + ? [Ichikawa 1998]; S-adenosyl-L-methionine + KASA-L-isoAsp-LAKY -> S-adenosyl-L-homocysteine + ? [Thapar 2000, Thapar 2001]; S-adenosyl-L-methionine + VYP-L-isoAsp-HA -> S-adenosyl-L-homocysteine + ? [Thapar 2000, Thapar 2001]
KM in Triticum aestivum: 0.0127 mM for KASA (isoD) LAKY [Ichikawa 1998]; 0.0217 mM for VYP (isoD) HA [Ichikawa 1998]; 0.0127 mM for KASA (isoAsp) LAKY [Thapar 2000]; 0.0517 mM for VYP-L-isoAsp-HA [Thapar 2000]; 0.38 mM for VYP-L-isoAsp-HA [Thapar 2001]; 2.32 mM for ovalbumin [Thapar 2001]
Source tissue in Triticum aestivum: germ [Johnson 1991, Boivin 1995, Ichikawa 1998, Thapar 2000]; leaf [Mudgett 1996, Thapar 2000, Thapar 2001]; seed [Mudgett 1996, Thapar 2000, Thapar 2001]
pH optimum in Triticum aestivum: 7.5 [Ichikawa 1998]
Temperature optimum in Triticum aestivum: 45-55 °C [Thapar 2001]
Cloning in Triticum aestivum: cDNA isolation [Thapar 2000]

Protein in Salmonella enterica subsp. enterica: serovar Typhimurium, E-2375 [Mishra 2020]; serovar typhimurium [Pesingi 2017, Kumawat 2016]
Natural substrates and products in Salmonella enterica subsp. enterica: S-adenosyl-L-methionine + protein L-isoaspartate -> S-adenosyl-L-homocysteine + protein L-isoaspartate alpha-methyl ester [Mishra 2020, Pesingi 2017, Kumawat 2016]
Function in Salmonella enterica subsp. enterica: physiological function (the enzyme is crucial for survival, virulence and colonization of Salmonella Typhimurium in poultry) [Mishra 2020]; physiological function (the enzyme is required for survival of Salmonella Typhimurium at 42°C and contributes to the virulence in poultry) [Pesingi 2017]; malfunction (in comparison to wild type, the enzyme deletion strain is found significantly more susceptible to H2O2 (4fold at 2.5 mM) and hypochlorite (90fold at 0.2 mM). Further, the enzyme deletion mutant strain shows hypersusceptibility to interferon-gamma stimulated macrophages) [Kumawat 2016]; physiological function (by repairing iso-Asp to Asp, the enzyme maintains the activities of proteins and thus helps in cellular survival under oxidative stress) [Kumawat 2016]
Expression in Salmonella enterica subsp. enterica: up-regulated (temperature (42 °C) induces elevation in enzyme expression level) [Mishra 2020]; up-regulated (there is a 3.5fold induction of enzyme expression following exposure to 42°C) [Pesingi 2017]
Subunits in Salmonella enterica subsp. enterica: monomer (1 * 26000, SDS-PAGE) [Mishra 2020]; x * 21000, SDS-PAGE [Pesingi 2017]; x * 23000, SDS-PAGE [Kumawat 2016]
Cloning in Salmonella enterica subsp. enterica: expressed in Escherichia coli NEB5-alpha cells and T7 lys gamma cells [Mishra 2020]; expressed in Escherichia coli [Kumawat 2016]
Purification in Salmonella enterica subsp. enterica: Ni-NTA column chromatography [Mishra 2020]; Ni-NTA column chromatography and Superdex S200 gel filtration [Kumawat 2016]
Names used in Salmonella enterica subsp. enterica: PIMT [Mishra 2020, Pesingi 2017, Kumawat 2016]; protein L-isoaspartate-O-methyltransferase [Mishra 2020]; protein-L-isoaspartyl methyltransferase [Pesingi 2017]; protein isoaspartate methyl transferase [Kumawat 2016]

Protein in Zea mays: maize, corn [Thapar 2000]; hybrids White Knight, Kandy Korn and Silver Queen; maize, corn [Thapar 2001]
Natural substrates and products in Zea mays: S-adenosyl-L-methionine + protein L-isoaspartate -> S-adenosyl-L-homocysteine + protein L-isoaspartate alpha-methyl ester [Thapar 2000, Thapar 2001]
Substrates and products in Zea mays: S-adenosyl-L-methionine + KASA-L-isoAsp-LAKY -> S-adenosyl-L-homocysteine + ? [Thapar 2000, Thapar 2001]; S-adenosyl-L-methionine + ovalbumin -> S-adenosyl-L-homocysteine + ? [Thapar 2000, Thapar 2001]; S-adenosyl-L-methionine + VYP-L-isoAsp-HA -> S-adenosyl-L-homocysteine + ? [Thapar 2000, Thapar 2001]
KM in Zea mays: 0.043 mM for VYP-L-isoAsp-HA [Thapar 2000]; 0.092 mM for KASA-L-isoAsp-LAKY [Thapar 2000]; 2.66 mM for ovalbumin [Thapar 2000]; 0.13 mM for VYP-L-isoAsp-HA (enzyme from leaves) [Thapar 2001]; 0.29 mM for VYP-L-isoAsp-HA (enzyme from seeds) [Thapar 2001]; 2.77 mM for ovalbumin (enzyme from seeds) [Thapar 2001]; 12.7 mM for ovalbumin (enzyme from leaves) [Thapar 2001]
Specific activity in Zea mays: 0.0000175 µmol/min/mg [Thapar 2001]
Source tissue in Zea mays: leaf [Thapar 2000, Thapar 2001]; seed [Thapar 2000, Thapar 2001]
Temperature optimum in Zea mays: 45-55 °C [Thapar 2001]
Thermal stability in Zea mays: 35-50 °C (enzyme from leaves) [Thapar 2001]; 35-65 °C (enzyme from seeds) [Thapar 2001]

Protein in Vibrio cholerae serotype O1: studied in [Chatterjee 2013]; pcm (A5F9C1) [Chatterjee 2015]
Natural substrates and products in Vibrio cholerae serotype O1: S-adenosyl-L-methionine + protein D-aspartate -> S-adenosyl-L-homocysteine + protein D-aspartate methyl ester [Chatterjee 2013]; S-adenosyl-L-methionine + protein L-isoaspartate -> S-adenosyl-L-homocysteine + protein L-isoaspartate alpha-methyl ester [Chatterjee 2013, Chatterjee 2015]
Substrates and products in Vibrio cholerae serotype O1: S-adenosyl-L-methionine + VYP(L-isoaspartate)HA -> S-adenosyl-L-homocysteine + VYP(L-isoaspartate alpha-methyl ester)HA [Chatterjee 2015]
Subunits in Vibrio cholerae serotype O1: monomer (1 * 26000, SDS-PAGE) [Chatterjee 2013]; monomer (1 * 26420, mass spectrometry) [Chatterjee 2013]; monomer (1 * 26486, calculated from amino acid sequence) [Chatterjee 2013]
Molecular weight in Vibrio cholerae serotype O1: 26000 Da (1 * 26000, SDS-PAGE) [Chatterjee 2013]; 26420 Da (1 * 26420, mass spectrometry) [Chatterjee 2013]; 26486 Da (1 * 26486, calculated from amino acid sequence) [Chatterjee 2013]; 26600 Da (gel filtration) [Chatterjee 2013]
Crystal structure in Vibrio cholerae serotype O1: in complex with S-adenosyl-L-homocysteine, hanging drop vapor diffusion method, using [Chatterjee 2015]
Cloning in Vibrio cholerae serotype O1: expressed in Escherichia coli BL21 cells [Chatterjee 2013]
Purification in Vibrio cholerae serotype O1: Ni-NTA column chromatography [Chatterjee 2013]
Names used in Vibrio cholerae serotype O1: PIMT [Chatterjee 2013, Chatterjee 2015]; protein L-isoaspartyl-O-methyltransferase [Chatterjee 2013, Chatterjee 2015]

Protein in Mus musculus: studied in [Aswad 1987, Ingrosso 1991, Mudgett 1996, Ichikawa 1998, DeVry 1999, Niewmierzycka 1999, Lowenson 2001, Young 2001, Thapar 2002, Morrison 2012]
Natural substrates and products in Mus musculus: S-adenosyl-L-methionine + protein L-isoaspartate -> S-adenosyl-L-homocysteine + protein L-isoaspartate alpha-methyl ester (key role in degradation or repair of deamination damaged proteins) [Aswad 1987]; S-adenosyl-L-methionine + protein L-isoaspartate -> S-adenosyl-L-homocysteine + protein L-isoaspartate alpha-methyl ester [Ingrosso 1991, Mudgett 1996, Ichikawa 1998, DeVry 1999, Niewmierzycka 1999, Lowenson 2001, Young 2001, Thapar 2002, Morrison 2012]
Substrates and products in Mus musculus: S-adenosyl-L-methionine + protein L-isoaspartate -> S-adenosyl-L-homocysteine + protein L-isoaspartate alpha-methyl ester [Aswad 1987]; S-adenosyl-L-methionine + synuclein L-isoaspartate -> S-adenosyl-L-homocysteine + synuclein L-isoaspartate alpha-methyl ester [Morrison 2012]
Localisation in Mus musculus: cytosol [Mudgett 1996, Ichikawa 1998, DeVry 1999, Niewmierzycka 1999, Lowenson 2001]
Source tissue in Mus musculus: brain [Aswad 1987, Ingrosso 1991, DeVry 1999, Niewmierzycka 1999, Lowenson 2001, Morrison 2012]; erythrocyte [Aswad 1987, Ingrosso 1991, Ichikawa 1998, DeVry 1999, Lowenson 2001]; heart [Ingrosso 1991, Lowenson 2001]; liver [Ingrosso 1991, Lowenson 2001]; testis [Ingrosso 1991, Lowenson 2001]; kidney [Lowenson 2001]
Names used in Mus musculus: PCMT1 [DeVry 1999, Lowenson 2001]; PIMT [Young 2001, Morrison 2012]; protein L-isoaspartate O-methyltransferase [Morrison 2012]; protein L-isoaspartyl methyltransferase [Morrison 2012]

Protein in Gallus gallus: chicken [Boivin 1995, Ingrosso 1997]; studied in [Carter 2008]
Natural substrates and products in Gallus gallus: S-adenosyl-L-methionine + protein L-isoaspartate -> S-adenosyl-L-homocysteine + protein L-isoaspartate alpha-methyl ester [Boivin 1995, Ingrosso 1997]
Substrates and products in Gallus gallus: S-adenosyl-L-methionine + delta-sleep-inducing peptide L-isoaspartate -> S-adenosyl-L-homocysteine + delta-sleep-inducing peptide L-isoaspartate alpha-methyl ester (delta-sleep-inducing peptide is WAGGDSGE) [Carter 2008]; S-adenosyl-L-methionine + histone H2A L-isoaspartate -> S-adenosyl-L-homocysteine + histone H2A L-isoaspartate alpha-methyl ester (in chicken, iso-L-Asp occurs at the Asp121-Ser122 bond in the flexible C-terminal tail of histone H2A) [Carter 2008]; S-adenosyl-L-methionine + histone H2B L-isoaspartate -> S-adenosyl-L-homocysteine + histone H2B L-isoaspartate alpha-methyl ester (in chicken, iso-L-Asp occurs at the Asp26-Lys27 bond in the N-terminal tail of histone H2B) [Carter 2008]
Cofactors in Gallus gallus: S-adenosyl-L-methionine (competitive inhibitor of PIMT) [Carter 2008]
Inhibitors (-) in Gallus gallus: S-adenosyl-L-homocysteine [Carter 2008]
Function in Gallus gallus: physiological function (PIMT repairs L-iso-Asp sites in aged nucleosomes) [Carter 2008]
Localisation in Gallus gallus: nucleosome [Carter 2008]
Source tissue in Gallus gallus: blood [Boivin 1995]; erythrocyte [Boivin 1995, Carter 2008]
Application in Gallus gallus: nutrition (enzymatic detection of L-isoaspartyl residues in food proteins) [Ingrosso 1997]
Names used in Gallus gallus: PCMT [Boivin 1995, Ingrosso 1997]; PIMT [Carter 2008]; protein L-isoaspartyl methyltransferase [Carter 2008]

Protein in Cucumis sativus: cultivar Poinsett 76 [Ayyappan 2010]
Substrates and products in Cucumis sativus: S-adenosyl-L-methionine + KASA-L-isoaspartyl-LAKY -> S-adenosyl-L-homocysteine + ? [Ayyappan 2010]; S-adenosyl-L-methionine + ovalbumin -> S-adenosyl-L-homocysteine + ? [Ayyappan 2010]; S-adenosyl-L-methionine + VYP-L-isoaspartyl-HA -> S-adenosyl-L-homocysteine + ? [Ayyappan 2010]
KM in Cucumis sativus: 0.38 mM for VYP-L-isoaspartyl-HA (in sodium citrate buffer at pH 6.0 and 45°C) [Ayyappan 2010]; 1.26 mM for ovalbumin (in sodium citrate buffer at pH 6.0 and 45°C) [Ayyappan 2010]
Function in Cucumis sativus: malfunction (seed deterioration and loss of viability result from a decrease in enzyme activity) [Ayyappan 2010]
Expression in Cucumis sativus: down-regulated (enzyme expression decreases sharply as the seed undergoes dehydration) [Ayyappan 2010]
Source tissue in Cucumis sativus: seed [Ayyappan 2010]
Names used in Cucumis sativus: L-IAMT [Ayyappan 2010]; L-isoaspartyl methyltransferase [Ayyappan 2010]

Protein in Daucus carota: carrot, var. Danvers Half Long [Thapar 2001]
Natural substrates and products in Daucus carota: S-adenosyl-L-methionine + protein L-isoaspartate -> S-adenosyl-L-homocysteine + protein L-isoaspartate alpha-methyl ester [Thapar 2001]
Substrates and products in Daucus carota: S-adenosyl-L-methionine + ovalbumin -> S-adenosyl-L-homocysteine + ? [Thapar 2001]; S-adenosyl-L-methionine + VYP-L-isoAsp-HA -> ? [Thapar 2001]
KM in Daucus carota: 0.24 mM for VYP-L-isoAsp-HA [Thapar 2001]; 2.53 mM for ovalbumin [Thapar 2001]
Specific activity in Daucus carota: 0.0000057 µmol/min/mg [Thapar 2001]
Source tissue in Daucus carota: leaf [Thapar 2001]; seed [Thapar 2001]
Temperature optimum in Daucus carota: 45-55 °C [Thapar 2001]

Protein in Sulfurisphaera tokodaii: studied in [Tanaka 2004]
Variants in Sulfurisphaera tokodaii: DELTA206-231 (hexameric structure and thermostability retained) [Tanaka 2004]
Subunits in Sulfurisphaera tokodaii: hexamer (cooperative hexamerization occurs via interactions of hot spot" residues) [Tanaka 2004]; hexamer (cooperative hexamerization occurs via interactions of hot spot residues. A couple of interfacial hot spot residues are responsible for enhancing thermostability via oligomerization) [Tanaka 2004]
Thermal stability in Sulfurisphaera tokodaii: a couple of interfacial hot spot residues are responsible for enhancing thermostability via oligomerization [Tanaka 2004]
Crystal structure in Sulfurisphaera tokodaii: hanging drop vapor diffusion method, crystal structure at 2.8 A resolution. The monomeric structure of StoPIMT consists of two domains, an AdoMet-dependent methyltransferase fold domain and a distinctive C-terminal alpha-helical domain. Six monomers associate into a hexamer, in which there are three contact regions per monomer, referred to as the major, minor, and C-terminal alpha-helical contact regions [Tanaka 2004]; hanging-drop vapour diffusion. Crystal structure shows that the enzyme has a distinctive hexameric structure composed of monomers consisting of two domains and a C-terminal alpha-helical domain [Tanaka 2004]
Names used in Sulfurisphaera tokodaii: L-isoaspartyl-O-methyltransferase [Tanaka 2004]; protein L-isoaspartyl-O-methyltransferase [Tanaka 2004]; StoPIMT [Tanaka 2004]

References:
[Aswad 1987] Aswad, D.W.; Johnson, B.A. The unusual substrate specificity of eukaryotic protein carboxyl methyltranferases (1987), Trends Biochem. Sci., 12, 155-158.
[Ingrosso 1991] Ingrosso, D.; Kagan, R.M.; Clarke, S. Distinct C-terminal sequences of isozymes I and II of the human erythrocyte L-isoaspartyl/D-aspartyl protein methyltransferase [published erratum appears in Biochem Biophys Res Commun 1991 Apr 15;176(1):549] (1991), Biochem. Biophys. Res. Commun., 175, 351-358.
[Johnson 1991] Johnson, B.A.; Ngo, S.Q.; Aswad, D.W. Widespread phylogenetic distribution of a protein methyltransferase that modifies L-isoaspartyl residues (1991), Biochem. Int., 24, 841-847.
[Boivin 1995] Boivin, D.; Bilodeau, D.; Beliveau, R. Immunochemical characterization of L-isoaspartyl-protein carboxyl methyltransferase from mammalian tissues (1995), Biochem. J., 309, 993-998.
[Mudgett 1996] Mudgett, M.B.; Clarke, S. A distinctly regulated protein repair L-isoaspartylmethyltransferase from Arabidopsis thaliana (1996), Plant Mol. Biol., 30, 723-737.
[Ingrosso 1997] Ingrosso, D.; Perna, A.F.; D'Angelo, S.; Buro, M.D.; Malanga, P.; Galletti, P.; De Rosa, M.; Zappia, V. Enzymic detection of L-isoaspartyl residues in food proteins and the protective properties of trehalose (1997), J. Nutr. Biochem., 8, 535-540.
[Ichikawa 1998] Ichikawa, J.K.; Clarke, S. A highly active protein repair enzyme from an extreme thermophile: the L-isoaspartyl methyltransferase from Thermotoga maritima (1998), Arch. Biochem. Biophys., 358, 222-231.
[David 1999] David, C.L.; Pierce, V.A.; Aswad, D.W.; Gibbs, A.G. The effect of urea exposure on isoaspartyl content and protein L-isoaspartate methyltransferase activity in Drosophila melanogaster (1999), Comp. Biochem. Physiol. B, 124B, 423-427.
[DeVry 1999] DeVry, C.G.; Clarke, S. Polymorphic forms of the protein L-isoaspartate (D-aspartate) O-methyltransferase involved in the repair of age-damaged proteins (1999), J. Hum. Genet., 44, 275-288.
[Niewmierzycka 1999] Niewmierzycka, A.; Clarke, S. Do damaged proteins accumulate in Caenorhabditis elegans L-isoaspartate methyltransferase (pcm-1) deletion mutants? (1999), Arch. Biochem. Biophys., 364, 209-218.
[Thapar 2000] Thapar, N.; Clarke, S. Expression, Purification, and Characterization of the Protein Repair L-Isoaspartyl Methyltransferase from Arabidopsis thaliana (2000), Protein Expr. Purif., 20, 237-251.
[Lowenson 2001] Lowenson, J.D.; Kim, E.; Young, S.G.; Clarke, S. Limited accumulation of damaged proteins in L-isoaspartyl (D-aspartyl) O-methyltransferase-deficient mice (2001), J. Biol. Chem., 276, 20695-20702.
[Thapar 2001] Thapar, N.; Kim, A.K.; Clarke, S. Distinct patterns of expression but similar biochemical properties of protein L-isoaspartyl methyltransferase in higher plants (2001), Plant Physiol., 125, 1023-1035.
[Young 2001] Young, A.L.; Carter, W.G.; Doyle, H.A.; Mamula, M.J.; Aswad, D.W. Structural integrity of histone H2B in vivo requires the activity of protein L-isoaspartate O-methyltransferase, a putative protein repair enzyme (2001), J. Biol. Chem., 276, 37161-37165.
[Smith 2002] Smith, C.D.; Carson, M.; Friedman, A.M.; Skinner, M.M.; Delucas, L.; Chantalat, L.; Weise, L.; Shirasawa, T.; Chattopadhyay, D. Crystal structure of human L-isoaspartyl-O-methyltransferase with S-adenosyl homocysteine at 1.6-.ANG. resolution and modeling of an isoaspartyl-containing peptide at the active site (2002), Protein Sci., 11, 625-635.
[Thapar 2002] Thapar, N.; Griffith, S.C.; Yeates, T.O.; Clarke, S. Protein repair methyltransferase from the hyperthermophilic archaeon Pyrococcus furiosus: unusual methyl-accepting affinity for D-aspartyl and N-succinyl-containing peptides (2002), J. Biol. Chem., 277, 1058-1065.
[Bennett 2003] Bennett, E.J.; Bjerregaard, J.; Knapp, J.E.; Chavous, D.A.; Friedman, A.M.; Royer, W.E., Jr.; O'Connor, C.M. Catalytic implications from the Drosophila protein L-isoaspartyl methyltransferase structure and site-directed mutagenesis (2003), Biochemistry, 42, 12844-12853.
[Tanaka 2004] Tanaka, Y.; Tsumoto, K.; Yasutake, Y.; Umetsu, M.; Yao, M.; Fukada, H.; Tanaka, I.; Kumagai, I. How oligomerization contributes to the thermostability of an archaeon protein: protein L-isoaspartyl-O-methyltransferase from Sulfolobus tokodaii (2004), J. Biol. Chem., 279, 32957-32967.
[Carter 2008] Carter, W.G.; Aswad, D.W. Formation, localization, and repair of L-isoaspartyl sites in histones H2A and H2B in nucleosomes from rat liver and chicken erythrocytes (2008), Biochemistry, 47, 10757-10764.
[Ayyappan 2010] Ayyappan, V.; Andy, G.; Natesan, S.; Choi, C.; Markandan, M. Changes in L-isoaspartyl methyltransferase, storage components and anti-oxidant enzymes activities during accelerated ageing in cucumber (Cucumis sativus L.) seeds (2010), J. Plant Sci., 5, 309-320.
[Banerjee 2015] Banerjee, S.; Dutta, T.; Lahiri, S.; Sengupta, S.; Gangopadhyay, A.; Kumar Karri, S.; Chakraborty, S.; Bhattacharya, D.; Ghosh, A. Enzymatic attributes of an l-isoaspartyl methyltransferase from (2015), Biochem. Biophys. Rep., 4, 59-75.
[Chatterjee 2013] Chatterjee, T.; Pal, A.; Chakravarty, D.; Dey, S.; Saha, R.P.; Chakrabarti, P. Protein L-isoaspartyl-O-methyltransferase of Vibrio cholerae: interaction with cofactors and effect of osmolytes on unfolding (2013), Biochimie, 95, 912-921.
[Morrison 2012] Morrison, G.J.; Ganesan, R.; Qin, Z.; Aswad, D.W. Considerations in the identification of endogenous substrates for protein L-isoaspartyl methyltransferase: the case of synuclein (2012), PLoS ONE, 7, e43288.
[Chatterjee 2015] Chatterjee, T.; Mukherjee, D.; Banerjee, M.; Chatterjee, B.K.; Chakrabarti, P. Crystal structure and activity of protein L-isoaspartyl-O-methyltransferase from Vibrio cholerae, and the effect of AdoHcy binding (2015), Arch. Biochem. Biophys., 583, 140-149 .
[Mishra 2020] Mishra, P.K.K.; Gattani, A.; Mahawar, M. Isolation and identification of protein L-isoaspartate-O-methyltransferase (PIMT) interacting proteins in Salmonella Typhimurium (2020), Curr. Microbiol., 77, 695-701 .
[Pesingi 2017] Pesingi, P.K.; Kumawat, M.; Behera, P.; Dixit, S.K.; Agarwal, R.K.; Goswami, T.K.; Mahawar, M. Protein-L-isoaspartyl methyltransferase (PIMT) is required for survival of Salmonella Typhimurium at 42°C and contributes to the virulence in poultry (2017), Front. Microbiol., 8, 361 .
[Kumawat 2016] Kumawat, M.; Pesingi, P.K.; Agarwal, R.K.; Goswami, T.K.; Mahawar, M. Contribution of protein isoaspartate methyl transferase (PIMT) in the survival of Salmonella Typhimurium under oxidative stress and virulence (2016), Int. J. Med. Microbiol., 306, 222-230 .
[Yin 2019] Yin, L.; Harwood, C.S. Functional divergence of annotated L-isoaspartate O-methyltransferases in an alpha-proteobacterium (2019), J. Biol. Chem., 294, 2854-2861 .